MNXR94848: 3 4 dihydroxyphenylacetaldehyde transport

Reaction: 3,4-dihydroxyphenylacetaldehyde (MNXM1401) [side 1] = 3,4-dihydroxyphenylacetaldehyde (MNXM1401) [side 2]
Mass and charge balanced. Transport between compartments.
Compounds:
- 3,4-dihydroxyphenylacetaldehyde (MNXM1401; chebi:27978), C8H8O3, charge 0, SMILES O=CCC1=CC=C(O)C(O)=C1

The same reaction in each source database:
- BiGG 34DHPHAtpp (3 4 dihydroxyphenylacetaldehyde transport): 3,4-Dihydroxyphenylacetaldehyde [cytosol] = 3,4-Dihydroxyphenylacetaldehyde [periplasm]
- BiGG 34dhpactex (Dihydroxyphenylacetaldehyde transport via diffusion (extracellular to periplasm)): 3,4-Dihydroxyphenylacetaldehyde [periplasm] = 3,4-Dihydroxyphenylacetaldehyde [extracellular]
- BiGG EX_34dhpac_e (3,4-Dihydroxyphenylacetaldehyde exchange): 3,4-Dihydroxyphenylacetaldehyde [model boundary] = 3,4-Dihydroxyphenylacetaldehyde [extracellular]
- BiGG SK_34dhpac_c (Sink for 3, 4-Dihydroxyphenylacetaldehyde): 3,4-Dihydroxyphenylacetaldehyde [model boundary] = 3,4-Dihydroxyphenylacetaldehyde [cytosol]
- ModelSEED rxn07972 (dihydroxyphenylacetaldehyde transport via diffusion (extracellular to periplasm); 34dhpactex; dihydroxyphenylacetaldehyde transport via diffusion): Protocatechuatealdehyde [inside] = Protocatechuatealdehyde [outside]
